A mathematical model (Saccharomyces cerevisiae)

61. reaction26_7: 80S_aa-tRNA_eEF2_GTP_7 => 80S_tRNA_8 + eEF2_GDP
   modifier: 80S_aa-tRNA_eEF2_GTP_7
   rate = compartment_1 * parameter_7 * species_83
   GO:0002182
62. reaction28_7: 80S_tRNA_7 + eEF3_GTP => 80S_tRNA_eEF3_GTP_7
   modifiers: 80S_tRNA_7, eEF3_GTP
   rate = compartment_1 * parameter_8 * species_84 * species_44
   GO:0002182
63. reaction29_7: 80S_tRNA_eEF3_GTP_7 => 80S_7 + eEF3_GDP + tRNA
   modifier: 80S_tRNA_eEF3_GTP_7
   rate = compartment_1 * parameter_9 * species_85
   GO:0002182
64. reaction22_8: aa-tRNA_eEF1A_GTP + 80S_8 <=> 80S_aa-tRNA_eEF1A_GTP_8
   modifiers: aa-tRNA_eEF1A_GTP, 80S_8, 80S_aa-tRNA_eEF1A_GTP_8
   rate = compartment_1 * (parameter_2 * species_40 * species_86 - parameter_3 * species_87)
   GO:0002182
65. reaction23_8: 80S_aa-tRNA_eEF1A_GTP_8 => 80S_aa-tRNA_8 + eEF1A_GDP
   modifier: 80S_aa-tRNA_eEF1A_GTP_8
   rate = compartment_1 * parameter_4 * species_87
   GO:0002182
66. reaction25_8: eEF2_GTP + 80S_aa-tRNA_8 <=> 80S_aa-tRNA_eEF2_GTP_8
   modifiers: eEF2_GTP, 80S_aa-tRNA_8, 80S_aa-tRNA_eEF2_GTP_8
   rate = compartment_1 * (parameter_5 * species_42 * species_88 - parameter_6 * species_89)
   GO:0002182
67. reaction26_8: 80S_aa-tRNA_eEF2_GTP_8 => 80S_tRNA_9 + eEF2_GDP
   modifier: 80S_aa-tRNA_eEF2_GTP_8
   rate = compartment_1 * parameter_7 * species_89
   GO:0002182
68. reaction28_8: 80S_tRNA_8 + eEF3_GTP => 80S_tRNA_eEF3_GTP_8
   modifiers: 80S_tRNA_8, eEF3_GTP
   rate = compartment_1 * parameter_8 * species_90 * species_44
   GO:0002182
69. reaction29_8: 80S_tRNA_eEF3_GTP_8 => 80S_8 + eEF3_GDP + tRNA
   modifier: 80S_tRNA_eEF3_GTP_8
   rate = compartment_1 * parameter_9 * species_91
   GO:0002182
70. reaction22_9: aa-tRNA_eEF1A_GTP + 80S_9 <=> 80S_aa-tRNA_eEF1A_GTP_9
   modifiers: aa-tRNA_eEF1A_GTP, 80S_9, 80S_aa-tRNA_eEF1A_GTP_9
   rate = compartment_1 * (parameter_2 * species_40 * species_92 - parameter_3 * species_93)
   GO:0002182
71. reaction23_9: 80S_aa-tRNA_eEF1A_GTP_9 => 80S_aa-tRNA_9 + eEF1A_GDP
   modifier: 80S_aa-tRNA_eEF1A_GTP_9
   rate = compartment_1 * parameter_4 * species_93
   GO:0002182
72. reaction25_9: eEF2_GTP + 80S_aa-tRNA_9 <=> 80S_aa-tRNA_eEF2_GTP_9
   modifiers: eEF2_GTP, 80S_aa-tRNA_9, 80S_aa-tRNA_eEF2_GTP_9
   rate = compartment_1 * (parameter_5 * species_42 * species_94 - parameter_6 * species_95)
   GO:0002182
73. reaction26_9: 80S_aa-tRNA_eEF2_GTP_9 => 80S_tRNA_10 + eEF2_GDP
   modifier: 80S_aa-tRNA_eEF2_GTP_9
   rate = compartment_1 * parameter_7 * species_95
   GO:0002182
74. reaction28_9: 80S_tRNA_9 + eEF3_GTP => 80S_tRNA_eEF3_GTP_9
   modifiers: 80S_tRNA_9, eEF3_GTP
   rate = compartment_1 * parameter_8 * species_96 * species_44
   GO:0002182
75. reaction29_9: 80S_tRNA_eEF3_GTP_9 => 80S_9 + eEF3_GDP + tRNA
   modifier: 80S_tRNA_eEF3_GTP_9
   rate = compartment_1 * parameter_9 * species_97
   GO:0002182
76. reaction22_10: aa-tRNA_eEF1A_GTP + 80S_10 <=> 80S_aa-tRNA_eEF1A_GTP_10
   modifiers: aa-tRNA_eEF1A_GTP, 80S_10, 80S_aa-tRNA_eEF1A_GTP_10
   rate = compartment_1 * (parameter_2 * species_40 * species_98 - parameter_3 * species_99)
   GO:0002182
77. reaction23_10: 80S_aa-tRNA_eEF1A_GTP_10 => 80S_aa-tRNA_10 + eEF1A_GDP
   modifier: 80S_aa-tRNA_eEF1A_GTP_10
   rate = compartment_1 * parameter_4 * species_99
   GO:0002182
78. reaction25_10: eEF2_GTP + 80S_aa-tRNA_10 <=> 80S_aa-tRNA_eEF2_GTP_10
   modifiers: eEF2_GTP, 80S_aa-tRNA_10, 80S_aa-tRNA_eEF2_GTP_10
   rate = compartment_1 * (parameter_5 * species_42 * species_100 - parameter_6 * species_101)
   GO:0002182
79. reaction26_10: 80S_aa-tRNA_eEF2_GTP_10 => 80S_tRNA_11 + eEF2_GDP
   modifier: 80S_aa-tRNA_eEF2_GTP_10
   rate = compartment_1 * parameter_7 * species_101
   GO:0002182
80. reaction28_10: 80S_tRNA_10 + eEF3_GTP => 80S_tRNA_eEF3_GTP_10
   modifiers: 80S_tRNA_10, eEF3_GTP
   rate = compartment_1 * parameter_8 * species_102 * species_44
   GO:0002182
81. reaction29_10: 80S_tRNA_eEF3_GTP_10 => 80S_10 + eEF3_GDP + tRNA
   modifier: 80S_tRNA_eEF3_GTP_10
   rate = compartment_1 * parameter_9 * species_103
   GO:0002182
82. reaction22_11: aa-tRNA_eEF1A_GTP + 80S_11 <=> 80S_aa-tRNA_eEF1A_GTP_11
   modifiers: aa-tRNA_eEF1A_GTP, 80S_11, 80S_aa-tRNA_eEF1A_GTP_11
   rate = compartment_1 * (parameter_2 * species_40 * species_104 - parameter_3 * species_105)
   GO:0002182
83. reaction23_11: 80S_aa-tRNA_eEF1A_GTP_11 => 80S_aa-tRNA_11 + eEF1A_GDP
   modifier: 80S_aa-tRNA_eEF1A_GTP_11
   rate = compartment_1 * parameter_4 * species_105
   GO:0002182
84. reaction25_11: eEF2_GTP + 80S_aa-tRNA_11 <=> 80S_aa-tRNA_eEF2_GTP_11
   modifiers: eEF2_GTP, 80S_aa-tRNA_11, 80S_aa-tRNA_eEF2_GTP_11
   rate = compartment_1 * (parameter_5 * species_42 * species_106 - parameter_6 * species_107)
   GO:0002182
85. reaction26_11: 80S_aa-tRNA_eEF2_GTP_11 => 80S_tRNA_12 + eEF2_GDP
   modifier: 80S_aa-tRNA_eEF2_GTP_11
   rate = compartment_1 * parameter_7 * species_107
   GO:0002182
86. reaction28_11: 80S_tRNA_11 + eEF3_GTP => 80S_tRNA_eEF3_GTP_11
   modifiers: 80S_tRNA_11, eEF3_GTP
   rate = compartment_1 * parameter_8 * species_108 * species_44
   GO:0002182
87. reaction29_11: 80S_tRNA_eEF3_GTP_11 => 80S_11 + eEF3_GDP + tRNA
   modifier: 80S_tRNA_eEF3_GTP_11
   rate = compartment_1 * parameter_9 * species_109
   GO:0002182
88. reaction22_12: aa-tRNA_eEF1A_GTP + 80S_12 <=> 80S_aa-tRNA_eEF1A_GTP_12
   modifiers: aa-tRNA_eEF1A_GTP, 80S_12, 80S_aa-tRNA_eEF1A_GTP_12
   rate = compartment_1 * (parameter_2 * species_40 * species_110 - parameter_3 * species_111)
   GO:0002182
89. reaction23_12: 80S_aa-tRNA_eEF1A_GTP_12 => 80S_aa-tRNA_12 + eEF1A_GDP
   modifier: 80S_aa-tRNA_eEF1A_GTP_12
   rate = compartment_1 * parameter_4 * species_111
   GO:0002182
90. reaction25_12: eEF2_GTP + 80S_aa-tRNA_12 <=> 80S_aa-tRNA_eEF2_GTP_12
   modifiers: eEF2_GTP, 80S_aa-tRNA_12, 80S_aa-tRNA_eEF2_GTP_12
   rate = compartment_1 * (parameter_5 * species_42 * species_112 - parameter_6 * species_113)
   GO:0002182
91. reaction26_12: 80S_aa-tRNA_eEF2_GTP_12 => 80S_tRNA_13 + eEF2_GDP
   modifier: 80S_aa-tRNA_eEF2_GTP_12
   rate = compartment_1 * parameter_7 * species_113
   GO:0002182
92. reaction28_12: 80S_tRNA_12 + eEF3_GTP => 80S_tRNA_eEF3_GTP_12
   modifiers: 80S_tRNA_12, eEF3_GTP
   rate = compartment_1 * parameter_8 * species_114 * species_44
   GO:0002182
93. reaction29_12: 80S_tRNA_eEF3_GTP_12 => 80S_12 + eEF3_GDP + tRNA
   modifier: 80S_tRNA_eEF3_GTP_12
   rate = compartment_1 * parameter_9 * species_115
   GO:0002182
94. reaction22_13: aa-tRNA_eEF1A_GTP + 80S_13 <=> 80S_aa-tRNA_eEF1A_GTP_13
   modifiers: aa-tRNA_eEF1A_GTP, 80S_13, 80S_aa-tRNA_eEF1A_GTP_13
   rate = compartment_1 * (parameter_2 * species_40 * species_116 - parameter_3 * species_117)
   GO:0002182
95. reaction23_13: 80S_aa-tRNA_eEF1A_GTP_13 => 80S_aa-tRNA_13 + eEF1A_GDP
   modifier: 80S_aa-tRNA_eEF1A_GTP_13
   rate = compartment_1 * parameter_4 * species_117
   GO:0002182
96. reaction25_13: eEF2_GTP + 80S_aa-tRNA_13 <=> 80S_aa-tRNA_eEF2_GTP_13
   modifiers: eEF2_GTP, 80S_aa-tRNA_13, 80S_aa-tRNA_eEF2_GTP_13
   rate = compartment_1 * (parameter_5 * species_42 * species_118 - parameter_6 * species_119)
   GO:0002182
97. reaction26_13: 80S_aa-tRNA_eEF2_GTP_13 => 80S_tRNA_14 + eEF2_GDP
   modifier: 80S_aa-tRNA_eEF2_GTP_13
   rate = compartment_1 * parameter_7 * species_119
   GO:0002182
98. reaction28_13: 80S_tRNA_13 + eEF3_GTP => 80S_tRNA_eEF3_GTP_13
   modifiers: 80S_tRNA_13, eEF3_GTP
   rate = compartment_1 * parameter_8 * species_120 * species_44
   GO:0002182
99. reaction29_13: 80S_tRNA_eEF3_GTP_13 => 80S_13 + eEF3_GDP + tRNA
   modifier: 80S_tRNA_eEF3_GTP_13
   rate = compartment_1 * parameter_9 * species_121
   GO:0002182
100. reaction22_14: aa-tRNA_eEF1A_GTP + 80S_14 <=> 80S_aa-tRNA_eEF1A_GTP_14
   modifiers: aa-tRNA_eEF1A_GTP, 80S_14, 80S_aa-tRNA_eEF1A_GTP_14
   rate = compartment_1 * (parameter_2 * species_40 * species_122 - parameter_3 * species_123)
   GO:0002182
101. reaction23_14: 80S_aa-tRNA_eEF1A_GTP_14 => 80S_aa-tRNA_14 + eEF1A_GDP
   modifier: 80S_aa-tRNA_eEF1A_GTP_14
   rate = compartment_1 * parameter_4 * species_123
   GO:0002182
102. reaction25_14: eEF2_GTP + 80S_aa-tRNA_14 <=> 80S_aa-tRNA_eEF2_GTP_14
   modifiers: eEF2_GTP, 80S_aa-tRNA_14, 80S_aa-tRNA_eEF2_GTP_14
   rate = compartment_1 * (parameter_5 * species_42 * species_124 - parameter_6 * species_125)
   GO:0002182
103. reaction26_14: 80S_aa-tRNA_eEF2_GTP_14 => 80S_tRNA_15 + eEF2_GDP
   modifier: 80S_aa-tRNA_eEF2_GTP_14
   rate = compartment_1 * parameter_7 * species_125
   GO:0002182
104. reaction28_14: 80S_tRNA_14 + eEF3_GTP => 80S_tRNA_eEF3_GTP_14
   modifiers: 80S_tRNA_14, eEF3_GTP
   rate = compartment_1 * parameter_8 * species_126 * species_44
   GO:0002182
105. reaction29_14: 80S_tRNA_eEF3_GTP_14 => 80S_14 + eEF3_GDP + tRNA
   modifier: 80S_tRNA_eEF3_GTP_14
   rate = compartment_1 * parameter_9 * species_127
   GO:0002182
106. reaction22_15: aa-tRNA_eEF1A_GTP + 80S_15 <=> 80S_aa-tRNA_eEF1A_GTP_15
   modifiers: aa-tRNA_eEF1A_GTP, 80S_15, 80S_aa-tRNA_eEF1A_GTP_15
   rate = compartment_1 * (parameter_2 * species_40 * species_128 - parameter_3 * species_129)
   GO:0002182
107. reaction23_15: 80S_aa-tRNA_eEF1A_GTP_15 => 80S_aa-tRNA_15 + eEF1A_GDP
   modifier: 80S_aa-tRNA_eEF1A_GTP_15
   rate = compartment_1 * parameter_4 * species_129
   GO:0002182
108. reaction25_15: eEF2_GTP + 80S_aa-tRNA_15 <=> 80S_aa-tRNA_eEF2_GTP_15
   modifiers: eEF2_GTP, 80S_aa-tRNA_15, 80S_aa-tRNA_eEF2_GTP_15
   rate = compartment_1 * (parameter_5 * species_42 * species_130 - parameter_6 * species_131)
   GO:0002182
109. reaction26_15: 80S_aa-tRNA_eEF2_GTP_15 => 80S_tRNA_16 + eEF2_GDP
   modifier: 80S_aa-tRNA_eEF2_GTP_15
   rate = compartment_1 * parameter_7 * species_131
   GO:0002182
110. reaction28_15: 80S_tRNA_15 + eEF3_GTP => 80S_tRNA_eEF3_GTP_15
   modifiers: 80S_tRNA_15, eEF3_GTP
   rate = compartment_1 * parameter_8 * species_132 * species_44
   GO:0002182
111. reaction29_15: 80S_tRNA_eEF3_GTP_15 => 80S_15 + eEF3_GDP + tRNA
   modifier: 80S_tRNA_eEF3_GTP_15
   rate = compartment_1 * parameter_9 * species_133
   GO:0002182
112. reaction22_16: aa-tRNA_eEF1A_GTP + 80S_16 <=> 80S_aa-tRNA_eEF1A_GTP_16
   modifiers: aa-tRNA_eEF1A_GTP, 80S_16, 80S_aa-tRNA_eEF1A_GTP_16
   rate = compartment_1 * (parameter_2 * species_40 * species_134 - parameter_3 * species_135)
   GO:0002182
113. reaction23_16: 80S_aa-tRNA_eEF1A_GTP_16 => 80S_aa-tRNA_16 + eEF1A_GDP
   modifier: 80S_aa-tRNA_eEF1A_GTP_16
   rate = compartment_1 * parameter_4 * species_135
   GO:0002182
114. reaction25_16: eEF2_GTP + 80S_aa-tRNA_16 <=> 80S_aa-tRNA_eEF2_GTP_16
   modifiers: eEF2_GTP, 80S_aa-tRNA_16, 80S_aa-tRNA_eEF2_GTP_16
   rate = compartment_1 * (parameter_5 * species_42 * species_136 - parameter_6 * species_137)
   GO:0002182
115. reaction26_16: 80S_aa-tRNA_eEF2_GTP_16 => 80S_tRNA_17 + eEF2_GDP
   modifier: 80S_aa-tRNA_eEF2_GTP_16
   rate = compartment_1 * parameter_7 * species_137
   GO:0002182
116. reaction28_16: 80S_tRNA_16 + eEF3_GTP => 80S_tRNA_eEF3_GTP_16
   modifiers: 80S_tRNA_16, eEF3_GTP
   rate = compartment_1 * parameter_8 * species_138 * species_44
   GO:0002182
117. reaction29_16: 80S_tRNA_eEF3_GTP_16 => 80S_16 + eEF3_GDP + tRNA
   modifier: 80S_tRNA_eEF3_GTP_16
   rate = compartment_1 * parameter_9 * species_139
   GO:0002182
118. reaction22_17: aa-tRNA_eEF1A_GTP + 80S_17 <=> 80S_aa-tRNA_eEF1A_GTP_17
   modifiers: aa-tRNA_eEF1A_GTP, 80S_17, 80S_aa-tRNA_eEF1A_GTP_17
   rate = compartment_1 * (parameter_2 * species_40 * species_140 - parameter_3 * species_141)
   GO:0002182
119. reaction23_17: 80S_aa-tRNA_eEF1A_GTP_17 => 80S_aa-tRNA_17 + eEF1A_GDP
   modifier: 80S_aa-tRNA_eEF1A_GTP_17
   rate = compartment_1 * parameter_4 * species_141
   GO:0002182
120. reaction25_17: eEF2_GTP + 80S_aa-tRNA_17 <=> 80S_aa-tRNA_eEF2_GTP_17
   modifiers: eEF2_GTP, 80S_aa-tRNA_17, 80S_aa-tRNA_eEF2_GTP_17
   rate = compartment_1 * (parameter_5 * species_42 * species_142 - parameter_6 * species_143)
   GO:0002182
121. reaction26_17: 80S_aa-tRNA_eEF2_GTP_17 => 80S_tRNA_18 + eEF2_GDP
   modifier: 80S_aa-tRNA_eEF2_GTP_17
   rate = compartment_1 * parameter_7 * species_143
   GO:0002182
122. reaction28_17: 80S_tRNA_17 + eEF3_GTP => 80S_tRNA_eEF3_GTP_17
   modifiers: 80S_tRNA_17, eEF3_GTP
   rate = compartment_1 * parameter_8 * species_144 * species_44
   GO:0002182
123. reaction29_17: 80S_tRNA_eEF3_GTP_17 => 80S_17 + eEF3_GDP + tRNA
   modifier: 80S_tRNA_eEF3_GTP_17
   rate = compartment_1 * parameter_9 * species_145
   GO:0002182
124. reaction22_18: aa-tRNA_eEF1A_GTP + 80S_18 <=> 80S_aa-tRNA_eEF1A_GTP_18
   modifiers: aa-tRNA_eEF1A_GTP, 80S_18, 80S_aa-tRNA_eEF1A_GTP_18
   rate = compartment_1 * (parameter_2 * species_40 * species_146 - parameter_3 * species_147)
   GO:0002182
125. reaction23_18: 80S_aa-tRNA_eEF1A_GTP_18 => 80S_aa-tRNA_18 + eEF1A_GDP
   modifier: 80S_aa-tRNA_eEF1A_GTP_18
   rate = compartment_1 * parameter_4 * species_147
   GO:0002182
126. reaction25_18: eEF2_GTP + 80S_aa-tRNA_18 <=> 80S_aa-tRNA_eEF2_GTP_18
   modifiers: eEF2_GTP, 80S_aa-tRNA_18, 80S_aa-tRNA_eEF2_GTP_18
   rate = compartment_1 * (parameter_5 * species_42 * species_148 - parameter_6 * species_149)
   GO:0002182
127. reaction26_18: 80S_aa-tRNA_eEF2_GTP_18 => 80S_tRNA_19 + eEF2_GDP
   modifier: 80S_aa-tRNA_eEF2_GTP_18
   rate = compartment_1 * parameter_7 * species_149
   GO:0002182
128. reaction28_18: 80S_tRNA_18 + eEF3_GTP => 80S_tRNA_eEF3_GTP_18
   modifiers: 80S_tRNA_18, eEF3_GTP
   rate = compartment_1 * parameter_8 * species_150 * species_44
   GO:0002182
129. reaction29_18: 80S_tRNA_eEF3_GTP_18 => 80S_18 + eEF3_GDP + tRNA
   modifier: 80S_tRNA_eEF3_GTP_18
   rate = compartment_1 * parameter_9 * species_151
   GO:0002182
130. reaction22_19: aa-tRNA_eEF1A_GTP + 80S_19 <=> 80S_aa-tRNA_eEF1A_GTP_19
   modifiers: aa-tRNA_eEF1A_GTP, 80S_19, 80S_aa-tRNA_eEF1A_GTP_19
   rate = compartment_1 * (parameter_2 * species_40 * species_152 - parameter_3 * species_153)
   GO:0002182
131. reaction23_19: 80S_aa-tRNA_eEF1A_GTP_19 => 80S_aa-tRNA_19 + eEF1A_GDP
   modifier: 80S_aa-tRNA_eEF1A_GTP_19
   rate = compartment_1 * parameter_4 * species_153
   GO:0002182
132. reaction25_19: eEF2_GTP + 80S_aa-tRNA_19 <=> 80S_aa-tRNA_eEF2_GTP_19
   modifiers: eEF2_GTP, 80S_aa-tRNA_19, 80S_aa-tRNA_eEF2_GTP_19
   rate = compartment_1 * (parameter_5 * species_42 * species_154 - parameter_6 * species_155)
   GO:0002182
133. reaction26_19: 80S_aa-tRNA_eEF2_GTP_19 => 80S_tRNA_20 + eEF2_GDP
   modifier: 80S_aa-tRNA_eEF2_GTP_19
   rate = compartment_1 * parameter_7 * species_155
   GO:0002182
134. reaction28_19: 80S_tRNA_19 + eEF3_GTP => 80S_tRNA_eEF3_GTP_19
   modifiers: 80S_tRNA_19, eEF3_GTP
   rate = compartment_1 * parameter_8 * species_156 * species_44
   GO:0002182
135. reaction29_19: 80S_tRNA_eEF3_GTP_19 => 80S_19 + eEF3_GDP + tRNA
   modifier: 80S_tRNA_eEF3_GTP_19
   rate = compartment_1 * parameter_9 * species_157
   GO:0002182
136. reaction28_20: 80S_tRNA_20 + eEF3_GTP => 80S_tRNA_eEF3_GTP_20
   modifiers: 80S_tRNA_20, eEF3_GTP
   rate = compartment_1 * parameter_8 * species_159 * species_44
   GO:0002182
137. reaction29_20: 80S_tRNA_eEF3_GTP_20 => 80S_20 + eEF3_GDP + tRNA
   modifier: 80S_tRNA_eEF3_GTP_20
   rate = compartment_1 * parameter_9 * species_160
   GO:0002182
138. reaction30: eRF3_GDP <=> eRF3_GTP
   modifiers: eRF3_GDP, eRF3_GTP
   rate = compartment_1 * (k1 * species_161 - k2 * species_162)
   with k1 = 14200.8, k2 = 18032.6
   GO:0002184
139. reaction31: eRF1 + eRF3_GTP <=> eRF1_eRF3_GTP
   modifiers: eRF1, eRF3_GTP, eRF1_eRF3_GTP
   rate = compartment_1 * (k1 * species_163 * species_162 - k2 * species_164)
   with k1 = 1.6e+09, k2 = 35378.1
   GO:0002184
140. reaction32: eRF1_eRF3_GTP + 80S_20 => 80S_eRF1_eRF3_GTP
   modifiers: eRF1_eRF3_GTP, 80S_20
   rate = compartment_1 * k1 * species_164 * species_158
   with k1 = 1.53068e+08
   GO:0002184
141. reaction33: 80S_eRF1_eRF3_GTP => 40S + 60S + eRF1 + eRF3_GDP
   modifier: 80S_eRF1_eRF3_GTP
   rate = compartment_1 * k1 * species_165
   with k1 = 3.5491e+09
   GO:0002184

Rules and equations
- parameter_10 = species_46 + species_50 + species_56 + species_62 + species_68 + species_74 + species_80 + species_86 + species_92 + species_98 + species_104 + species_110 + species_116 + species_122 + species_128 + species_134 + species_140 + species_146 + species_152 + species_158 + species_47 + species_51 + species_57 + species_63 + species_69 + species_75 + species_81 + species_87 + species_93 + species_99 + species_105 + species_111 + species_117 + species_123 + species_129 + species_135 + species_141 + species_147 + species_153 + species_48 + species_52 + species_58 + species_64 + species_70 + species_76 + species_82 + species_88 + species_94 + species_100 + species_106 + species_112 + species_118 + species_124 + species_130 + species_136 + species_142 + species_148 + species_154 + species_49 + species_53 + species_59 + species_65 + species_71 + species_77 + species_83 + species_89 + species_95 + species_101 + species_107 + species_113 + species_119 + species_125 + species_131 + species_137 + species_143 + species_149 + species_155 + species_54 + species_60 + species_66 + species_72 + species_78 + species_84 + species_90 + species_96 + species_102 + species_108 + species_114 + species_120 + species_126 + species_132 + species_138 + species_144 + species_150 + species_156 + species_159 + species_55 + species_61 + species_67 + species_73 + species_79 + species_85 + species_91 + species_97 + species_103 + species_109 + species_115 + species_121 + species_127 + species_133 + species_139 + species_145 + species_151 + species_157 + species_160 + species_165
- parameter_11 = parameter_1 - parameter_10

Functions
- function_1(k, substrate1, substrate2, mRNA_tot, A1, B1, C1, D1, A2, B2, C2, D2, E2, F2, A3, B3, C3, D3, E3, F3, A4, B4, C4, D4, E4, F4, A5, B5, C5, D5, E5, F5, A6, B6, C6, D6, E6, F6, A7, B7, C7, D7, E7, F7, A8, B8, C8, D8, E8, F8, A9, B9, C9, D9, E9, F9, A10, B10, C10, D10, E10, F10, A11, B11, C11, D11, E11, F11, A12, B12, C12, D12, E12, F12, A13, B13, C13, D13, E13, F13, A14, B14, C14, D14, E14, F14, A15, B15, C15, D15, E15, F15) = k * substrate1 * substrate2 * (mRNA_tot - (A1 + B1 + C1 + D1 + A2 + B2 + C2 + D2 + E2 + F2 + A3 + B3 + C3 + D3 + E3 + F3 + A4 + B4 + C4 + D4 + E4 + F4 + A5 + B5 + C5 + D5 + E5 + F5 + A6 + B6 + C6 + D6 + E6 + F6 + A7 + B7 + C7 + D7 + E7 + F7 + A8 + B8 + C8 + D8 + E8 + F8 + A9 + B9 + C9 + D9 + E9 + F9 + A10 + B10 + C10 + D10 + E10 + F10 + A11 + B11 + C11 + D11 + E11 + F11 + A12 + B12 + C12 + D12 + E12 + F12 + A13 + B13 + C13 + D13 + E13 + F13 + A14 + B14 + C14 + D14 + E14 + F14 + A15 + B15 + C15 + D15 + E15 + F15))
- function_2(k, substrate, mRNA_tot, A1, B1, C1, D1, E1, F1, A2, B2, C2, D2, E2, F2, A3, B3, C3, D3, E3, F3, A4, B4, C4, D4, E4, F4, A5, B5, C5, D5, E5, F5, A6, B6, C6, D6, E6, F6, A7, B7, C7, D7, E7, F7, A8, B8, C8, D8, E8, F8, A9, B9, C9, D9, E9, F9, A10, B10, C10, D10, E10, F10, A11, B11, C11, D11, E11, F11, A12, B12, C12, D12, E12, F12, A13, B13, C13, D13, E13, F13, A14, B14, C14, D14, E14, F14, A15, B15, C15, D15, E15, F15) = k * substrate * (mRNA_tot - (A1 + B1 + C1 + D1 + E1 + F1 + A2 + B2 + C2 + D2 + E2 + F2 + A3 + B3 + C3 + D3 + E3 + F3 + A4 + B4 + C4 + D4 + E4 + F4 + A5 + B5 + C5 + D5 + E5 + F5 + A6 + B6 + C6 + D6 + E6 + F6 + A7 + B7 + C7 + D7 + E7 + F7 + A8 + B8 + C8 + D8 + E8 + F8 + A9 + B9 + C9 + D9 + E9 + F9 + A10 + B10 + C10 + D10 + E10 + F10 + A11 + B11 + C11 + D11 + E11 + F11 + A12 + B12 + C12 + D12 + E12 + F12 + A13 + B13 + C13 + D13 + E13 + F13 + A14 + B14 + C14 + D14 + E14 + F14 + A15 + B15 + C15 + D15 + E15 + F15)) / (mRNA_tot - (A1 + B1 + C1 + D1 + E1 + F1 + A2 + B2 + C2 + D2 + E2 + F2 + A3 + B3 + C3 + D3 + E3 + F3 + A4 + B4 + C4 + D4 + E4 + F4 + A5 + B5 + C5 + D5 + E5 + F5 + A6 + B6 + C6 + D6 + E6 + F6 + A7 + B7 + C7 + D7 + E7 + F7 + A8 + B8 + C8 + D8 + E8 + F8 + A9 + B9 + C9 + D9 + E9 + F9 + A10 + B10 + C10 + D10 + E10 + F10 + A11 + B11 + C11 + D11 + E11 + F11 + A12 + B12 + C12 + D12 + E12 + F12 + A13 + B13 + C13 + D13 + E13 + F13 + A14 + B14 + C14 + D14 + E14 + F14))
- function_3(k, substrate, mRNA_tot, A1, B1, C1, D1, E1, F1, A2, B2, C2, D2, E2, F2, A3, B3, C3, D3, E3, F3, A4, B4, C4, D4, E4, F4, A5, B5, C5, D5, E5, F5, A6, B6, C6, D6, E6, F6, A7, B7, C7, D7, E7, F7, A8, B8, C8, D8, E8, F8, A9, B9, C9, D9, E9, F9, A10, B10, C10, D10, E10, F10, A11, B11, C11, D11, E11, F11, A12, B12, C12, D12, E12, F12, A13, B13, C13, D13, E13, F13, A14, B14, C14, D14, E14, F14, A15, E15, F15) = k * substrate * (mRNA_tot - (A1 + B1 + C1 + D1 + E1 + F1 + A2 + B2 + C2 + D2 + E2 + F2 + A3 + B3 + C3 + D3 + E3 + F3 + A4 + B4 + C4 + D4 + E4 + F4 + A5 + B5 + C5 + D5 + E5 + F5 + A6 + B6 + C6 + D6 + E6 + F6 + A7 + B7 + C7 + D7 + E7 + F7 + A8 + B8 + C8 + D8 + E8 + F8 + A9 + B9 + C9 + D9 + E9 + F9 + A10 + B10 + C10 + D10 + E10 + F10 + A11 + B11 + C11 + D11 + E11 + F11 + A12 + B12 + C12 + D12 + E12 + F12 + A13 + B13 + C13 + D13 + E13 + F13 + A14 + B14 + C14 + D14 + E14 + F14 + A15 + E15 + F15)) / (mRNA_tot - (A1 + B1 + C1 + D1 + E1 + F1 + A2 + B2 + C2 + D2 + E2 + F2 + A3 + B3 + C3 + D3 + E3 + F3 + A4 + B4 + C4 + D4 + E4 + F4 + A5 + B5 + C5 + D5 + E5 + F5 + A6 + B6 + C6 + D6 + E6 + F6 + A7 + B7 + C7 + D7 + E7 + F7 + A8 + B8 + C8 + D8 + E8 + F8 + A9 + B9 + C9 + D9 + E9 + F9 + A10 + B10 + C10 + D10 + E10 + F10 + A11 + B11 + C11 + D11 + E11 + F11 + A12 + B12 + C12 + D12 + E12 + F12 + A13 + B13 + C13 + D13 + E13 + F13 + A14 + B14 + C14 + D14 + E14 + F14))

Parameters
parameter_1 (mRNA_tot) = 7.16464e-07; parameter_2 (k22f) = 8.10036e+09; parameter_3 (k22b) = 0.284007; parameter_4 (k23f) = 28324.4; parameter_5 (k25f) = 3.10377e+09; parameter_6 (k25b) = 0.00322599; parameter_7 (k26f) = 2.30695e+06; parameter_8 (k28f) = 2.24052e+09; parameter_9 (k29f) = 72911.7; parameter_12 (mRNA_tot_Molar) = 2.86586e-20

Initial assignments
- species_20 = parameter_1
- parameter_1 = parameter_12 / compartment_1

This is Firczuk2013 - Eukaryotic mRNA translation machinery (BioModels BIOMD0000000457).

Organism: Saccharomyces cerevisiae
Publication: PMID 23340841
Annotated as: GO:0006412

Firczuk2013 - Eukaryotic mRNA translation machinery
This is a model of Saccharomyces cerevisiae mRNA translation which includes the initiation, elongation and termination phases. The model is for 20 condon mRNAs. The building of a multi-factor complex in initiation and also the different processes in elongation and termination are modelled in detail. The model takes into account that ribosomes cover more than one codon of mRNA so that the movement of ribosomes are effectively blocked by other ribosomes several codons downstream. It is assumed that 15 codons are occupied by each ribosome. This blocking effect is considered in reaction R18 in initiation and also reaction R26, the reaction where translocation of ribosomes takes place in elongation. The kinetic functions of these two reactions are based on MacDonald et al. 1968 and Heinrich & Rapaport 1980. All other kinetic functions follow mass-action kinetics. The concentrations of transfer RNA species (Met-tRNA, aa-tRNA and tRNA in the model) are kept constant, while the other species' concentrations can change in the course of the simulation. The model describes the translation of a short mRNA with 20 codons. Therefore, all reactions in the elongation cycle (R22, R23, R25, R26, R28 and R29) and the corresponding species are replicated accordingly to model the species with ribosomes bound at different positions. In summary, the model contains 165 different species and 141 reactions.
The value of the 56 rate constant parameters were estimated by fitting the model against a series of experimental data consisting of modulation of the various translation factors (Figures 2, 3 and S3). Overall the parameter estimation was carried out over 212 different data points (steady states).
This model is described in the article:
An in vivo control map for the eukaryotic mRNA translation machinery
Helena Firczuk, Shichina Kannambath, Jürgen Pahle, Amy Claydon, Robert Beynon, John Duncan, Hans Westerhoff, Pedro Mendes and John EG McCarthy
Molecular Systems Biology. 9:635
Abstract:
Rate control analysis defines the in vivo control map governing yeast protein synthesis and generates an extensively parameterized digital model of the translation pathway. Among other non-intuitive outcomes, translation demonstrates a high degree of functional modularity and comprises a non-stoichiometric combination of proteins manifesting functional convergence on a shared maximal translation rate. In exponentially growing cells, polypeptide elongation (eEF1A, eEF2, and eEF3) exerts the strongest control. The two other strong control points are recruitment of mRNA and tRNAi to the 40S ribosomal subunit (eIF4F and eIF2) and termination (eRF1; Dbp5). In contrast, factors that are found to promote mRNA scanning efficiency on a longer than-average 5′untranslated region (eIF1, eIF1A, Ded1, eIF2B, eIF3, and eIF5) exceed the levels required for maximal control. This is expected to allow the cell to minimize scanning transition times, particularly for longer 5′UTRs. The analysis reveals these and other collective adaptations of control shared across the factors, as well as features that reflect functional modularity and system robustness. Remarkably, gene duplication is implicated in the fine control of cellular protein synthesis. (part 3 of 3)